SEED subsystem: Heme Biosynthesis: protoporphyrin- and coproporphyrin-dependent pathways

You are now in the Subsystem viewer of the SEED database. The narrow green banner above provides links to genome analysis tools and data. Please use them to see -

I. The “Spreadsheet” Tab: contains a Table where each row represents a genome, each column corresponds to a Functional Role (protein family), and each cell is populated with the gene(s)/protein(s) that implement this Functional Role in each organism. Each gene/protein is identified with a blue number – the Protein-Encoding Gene (PEG) ID - which is linked to an underlying detailed PEG page. The Spreadsheet can be sorted: by taxonomy, by the pattern of PEGs absence/presence, or by gene clustering pattern, or alphabetically by organism. It can also be filtered: pls use "Limit Display" Tab on the “Spreadsheet” page to limit by a specific taxonomic group, OR/AND use column headings to see only genomes with a specific protein family present/absent. Cells highlighted with the same color within the same row (genome) indicate genes that are co-localized on the chromosome.

II. The “Functional Roles” Tab: contains the list of protein families included in this Subsystem, and explains abbreviations used in the heading of the Subsystem Spreadsheet. Note "Subsets" (in the leftmost column), which group some Functional Roles together. Subsets allow to further customize Subsystem Spreadsheet view: to limit it to columns that are included in a selected SubSet, or to collapse isofunctional protein family into a single column for clearity, eic. Use "Limit Display" tab on the “Spreadsheet” page to do this

III. "Variant codes" are assigned to every organism in the Subsystem spreadsheet. They attempt to capture in a brief form the type of heme biosynthesis pathway that can be predicted to operate in this organism based on its genome data, and any notable exceptions or observations. Hover over them in the spreadsheet to read detailed discretion of each code. All Variant codes are also listed below on this page (Under "Variants")

V. The representative set of 982 diverse eubacterial and archaeal genomes is included in this Subsystem. It accurately represents the immense diversity of ~12,000 prokaryotic organisms with sequenced genomes currently in the SEED database, and it is not skewed by an overabundance of genomes for a handful of microbial genera (medically or industrially important) such as Enterobacteriaceae, Staphylococci, Mycobacteria, etc.

VI. To limit the Spreadsheet to photosynthetic organisms only please use the right-most Column headings (ChlL or ChlN) and set it to "non-empty". This will reduce the Spreadsheet to show only the organisms capable of (bacterio)chlorophyll biosynthesis

VI. Further help in navigating the SEED database is available here -
SEED_Viewer_Tutorial
Glossary

Literature:
Noncanonical coproporphyrin-dependent bacterial heme biosynthesis pathway that does not use protoporphyrin. Dailey HA Proceedings of the National Academy of Sciences of the United States of America 2015 Feb 17, PMID 25646457